Fatty acid metabolism in Pseudomonas aeruginosa (strain ATCC 15692 / DSM 22644 / CIP 104116 / JCM 14847 / LMG 12228 / 1C / PRS 101 / PAO1)

Class: Lipid metabolism

Member: Lipoxygenase LoxA, gene loxA (PA1169), UniProt Q9I4G8, EC 1.13.11.-, 1.13.11.33
  (8Z,11Z,14Z)-eicosatrienoate + O2 => (15S)-hydroperoxy-(8Z,11Z,13E)-eicosatrienoate [RHEA:61524] PMID:27500637
  (4Z,7Z,10Z,13Z,16Z,19Z)-docosahexaenoate + O2 => (17S)-hydroperoxy-(4Z,7Z,10Z,13Z,15E,19Z)-docosahexaenoate [RHEA:50840] PMID:27500637
  (5Z,8Z,11Z,14Z)-eicosatetraenoate + O2 => (15S)-hydroperoxy-(5Z,8Z,11Z,13E)-eicosatetraenoate [RHEA:16869] PMID:14766977, PMID:27500637
  (9Z,12Z)-octadecadienoate + O2 => (13S)-hydroperoxy-(9Z,11E)-octadecadienoate [RHEA:22780] PMID:27500637
  (11Z,14Z)-eicosadienoate + O2 => (15S)-hydroperoxy-(11Z,13E)-eicosadienoate [RHEA:61572] PMID:27500637
  Cofactors: Fe cation
  Location: Periplasm. Secreted
  Evidence for the pathway: curator inference (PMID:27500637)
